Pathway figure: Essential features of the PERK signaling temporal delay circuit
Paper: Using temporal genetic switches to synchronize the unfolded protein response in cell populations in vivo. Alexander Gow. Methods Enzymol. ;491:143-161. PMC3070952, F1
Text mining of the figure suggests these Homo sapiens genes: EIF2A, ATF4, ATF3

Caption: Essential features of the PERK signaling temporal delay circuit. UPR-induced dimerization and transautophosphorylation of PERK in the ER results in phosphorylation of eIF2α, which inhibits global translation in the cell by suppressing ribosome assembly, induces the specific translation of the ATF4 transcription factor. ATF4 activates expression of other transcription factors including ATF3 and CHOP. CHOP induces expression of GADD34, which is a regulatory subunit of the protein phosphatase, PP1, and targets this complex to effect the dephosphorylation of phospho-eIF2α. The time taken to express this set of proteins constitutes the time delay, during which the cell reduces protein accumulation in the ER by dislocation of the misfolded nascent chains and proteolysis through the ubiquitin-proteasome pathway.
